Organism: Various betaproteobacteria
Source: RegPrecise 3
Regulator type: Transcription factor
Regulation mode: repressor
Genomes: Thiobacillus denitrificans (6 genes); Nitrosomonas europaea ATCC 19718 (5 genes); Chromobacterium violaceum ATCC 12472 (7 genes); Methylobacillus flagellatus KT (5 genes); Nitrosospira multiformis ATCC 25196 (6 genes); Methylophilales bacterium HTCC2181 (5 genes); Laribacter hongkongensis HLHK9 (3 genes); Methylotenera mobilis JLW8 (6 genes)
Most common sites: ATGTTCAAT-(15)-ATTTGACAG, CTGTCAAAT-(15)-ATTGAACAT, CTGTTTAAT-(14)-AATTGACAA, TTGTCAATT-(14)-GTTTGACAG, CTGTCAAAC-(14)-AATTGACAA, ATGTAAATG-(15)-GCTTGACAA

Regulated gene orthologs, most conserved first:
- bioB (Biotin synthase (EC 2.8.1.6)): 8 of 8 genomes (Tbd_0319, NE2300, CV4381, Mfla_2164, Nmul_A1129, MB2181_06030, LHK_00097, Mmol_0572)
- bioF (8-amino-7-oxononanoate synthase (EC 2.3.1.47)): 8 of 8 genomes (Tbd_0320, NE2299, CV4380, Mfla_2163, Nmul_A1130, MB2181_06025, LHK_00098, Mmol_0573)
- bioH (Biotin synthesis protein bioH): 7 of 8 genomes (Tbd_0321, NE2298, CV4377, Mfla_2162, Nmul_A1131, MB2181_06020, Mmol_0574)
- bioC (Biotin synthesis protein bioC): 7 of 8 genomes (Tbd_0322, NE2297, CV4376, Mfla_2161, Nmul_A1132, MB2181_06015, Mmol_0575)
- bioD (Dethiobiotin synthetase (EC 6.3.3.3)): 6 of 8 genomes (Tbd_0323, NE2296, Mfla_2160, Nmul_A1133, MB2181_06010, Mmol_0576)
- COG1040 (Competence protein F homolog, phosphoribosyltransferase domain; protein YhgH required for utilization of DNA as sole source of carbon and energy): 5 of 8 genomes (Tbd_0317, CV4382, Nmul_A1128, LHK_00099, Mmol_0571)
- CV3478 (Phosphatidylethanolamine N-methyltransferase (EC 2.1.1.17)): 1 of 8 genomes (CV4378)

Regulog: BirA - Various betaproteobacteria
Biological process: Biotin biosynthesis
Effector: Biotin
Regulator family: BirA
